Hypoxanthine
Homo sapiens, Comparative Toxicogenomics Database, MeSH D019271

Interactions in context:
- Hypoxanthine inhibits the reaction [Methotrexate results in increased activity of ALPI protein] (PMID 16598758)
- [Mycophenolic Acid co-treated with Hypoxanthine] results in increased expression of BAX protein (PMID 21396949)
- [3-hydrogenkwadaphnin co-treated with Hypoxanthine] results in decreased expression of BCL2 protein (PMID 21396949)
- [3-hydrogenkwadaphnin co-treated with Hypoxanthine] results in increased expression of BCL2 protein (PMID 21396949)
- [Mycophenolic Acid co-treated with Hypoxanthine] results in decreased expression of BCL2 protein (PMID 21396949)
- [3-hydrogenkwadaphnin co-treated with Hypoxanthine] results in increased activity of CASP3 protein (PMID 21396949)
- [Mycophenolic Acid co-treated with Hypoxanthine] results in increased activity of CASP3 protein (PMID 21396949)
- [XDH protein co-treated with Hypoxanthine] results in increased secretion of CXCL8 protein (PMID 8969274)
- [Thymidine co-treated with Hypoxanthine co-treated with 5,6,7,8-tetrahydrofolic acid] inhibits the reaction [Methotrexate results in decreased expression of MTR protein] (PMID 16598758)
- [Thymidine co-treated with Hypoxanthine] inhibits the reaction [Methotrexate results in decreased expression of MTR protein] (PMID 16598758)
- [[Oxygen deficiency results in increased abundance of Hypoxanthine] affects the reaction [XDH protein affects the metabolism of Hypoxanthine]] which affects the abundance of Hydroxyl Radical (PMID 7929072)
- XDH protein affects the metabolism of Hypoxanthine (PMID 7929072)

Effects on cell and tissue processes:
- [[Vehicle Emissions results in increased abundance of Air Pollutants] which affects cellular metabolic process] which affects the abundance of Hypoxanthine, in Lung (PMID 37141245)
- [ortho-topolin riboside affects guanine metabolic process] which results in decreased abundance of Hypoxanthine, in Lung, Cell Line, Tumor (PMID 38325522)
- [[Melatonin co-treated with ortho-topolin riboside] affects hypoxanthine metabolic process] which affects the abundance of Hypoxanthine, in Lung, Cell Line, Tumor (PMID 38325522)
- [[Melatonin co-treated with ortho-topolin riboside] affects hypoxanthine metabolic process] which results in decreased abundance of Hypoxanthine, in A549 Cells (PMID 38325522)
- [ortho-topolin riboside affects hypoxanthine metabolic process] which results in decreased abundance of Hypoxanthine, in A549 Cells (PMID 35066937)
- [ortho-topolin riboside affects hypoxanthine metabolic process] which results in decreased abundance of Hypoxanthine, in Lung, Cell Line, Tumor (PMID 35066937)
- [Ribavirin affects hypoxanthine metabolic process] which results in decreased abundance of Hypoxanthine, in Lung, Cell Line, Tumor (PMID 36529159)
- [shuanghuang shengbai affects hypoxanthine metabolic process] which affects the abundance of Hypoxanthine, in Lung, Cell Line, Tumor, Serum (PMID 36933457)
- [[Polystyrenes results in increased abundance of Microplastics] which affects metabolic process] which results in decreased abundance of Hypoxanthine, in Liver, Epithelial Cells, Cell Line, Transformed (PMID 38065500)
- [[Cadmium Chloride results in increased abundance of Cadmium] which affects nucleotide metabolic process] which results in decreased abundance of Hypoxanthine, in Adipocytes, Cells, Cultured (PMID 35301059)
- [Methotrexate affects nucleotide metabolic process] which results in decreased abundance of Hypoxanthine, in Breast, Cell Line, Tumor (PMID 34953855)
- [Cantharidin affects regulation of cellular metabolic process] which results in decreased abundance of Hypoxanthine, in Hepatocytes, Cell Line (PMID 32726682)
- [ochratoxin A affects regulation of cellular metabolic process] which results in increased abundance of Hypoxanthine, in Kidney Tubules, Proximal, Cell Line (PMID 30559759)
- [potassium bromate affects regulation of cellular metabolic process] which results in decreased abundance of Hypoxanthine, in Kidney Tubules, Proximal, Cell Line (PMID 30559759)
